C2ORF3-Prp43-TFIP11 complex
Homo sapiens, CORUM

Functions: regulation of alternative mRNA splicing, via spliceosome
Purification: coimmunoprecipitation
Reference: PMID 24304693

Subunits (3):
- GCFC2 (GC-rich sequence DNA-binding factor 2): Intron Large complex component GCFC2
- TFIP11 (tuftelin interacting protein 11): Tuftelin-interacting protein 11
- DHX15 (DEAH-box helicase 15): ATP-dependent RNA helicase DHX15
